Inulin (part 2 of 9)
Mus musculus, Comparative Toxicogenomics Database, MeSH D007444

- [perfluorooctane sulfonic acid co-treated with Inulin] results in increased expression of C1QTNF3 mRNA (PMID 36331819)
- [perfluorooctane sulfonic acid co-treated with Inulin] results in decreased expression of C1QTNF6 mRNA (PMID 36331819)
- [perfluorooctane sulfonic acid co-treated with Inulin] results in increased expression of C2CD2 mRNA (PMID 36331819)
- [perfluorooctane sulfonic acid co-treated with Inulin] results in decreased expression of C2CD2L mRNA (PMID 36331819)
- [perfluorooctane sulfonic acid co-treated with Inulin] results in decreased expression of C4B mRNA (PMID 36331819)
- [perfluorooctane sulfonic acid co-treated with Inulin] results in decreased expression of C4BP mRNA (PMID 36331819)
- [perfluorooctane sulfonic acid co-treated with Inulin] results in decreased expression of C7 mRNA (PMID 36331819)
- [perfluorooctane sulfonic acid co-treated with Inulin] results in decreased expression of C8B mRNA (PMID 36331819)
- [perfluorooctane sulfonic acid co-treated with Inulin] results in decreased expression of C9 mRNA (PMID 36331819)
- [perfluorooctane sulfonic acid co-treated with Inulin] results in decreased expression of C9ORF72 mRNA (PMID 36331819)
- [perfluorooctane sulfonic acid co-treated with Inulin] results in decreased expression of CABLES2 mRNA (PMID 36331819)
- [perfluorooctane sulfonic acid co-treated with Inulin] results in decreased expression of CACHD1 mRNA (PMID 36331819)
- [perfluorooctane sulfonic acid co-treated with Inulin] results in increased expression of CACNA1D mRNA (PMID 36331819)
- [perfluorooctane sulfonic acid co-treated with Inulin] results in decreased expression of CADPS2 mRNA (PMID 36331819)
- [perfluorooctane sulfonic acid co-treated with Inulin] results in decreased expression of CALD1 mRNA (PMID 36331819)
- [perfluorooctane sulfonic acid co-treated with Inulin] results in increased expression of CALM1 mRNA (PMID 36331819)
- [perfluorooctane sulfonic acid co-treated with Inulin] results in increased expression of CALR3 mRNA (PMID 36331819)
- [perfluorooctane sulfonic acid co-treated with Inulin] results in decreased expression of CALU mRNA (PMID 36331819)
- [perfluorooctane sulfonic acid co-treated with Inulin] results in decreased expression of CAMK1D mRNA (PMID 36331819)
- [perfluorooctane sulfonic acid co-treated with Inulin] results in decreased expression of CAMK2N1 mRNA (PMID 36331819)
- [perfluorooctane sulfonic acid co-treated with Inulin] results in decreased expression of CAMK2N2 mRNA (PMID 36331819)
- [perfluorooctane sulfonic acid co-treated with Inulin] results in increased expression of CAML mRNA (PMID 36331819)
- [perfluorooctane sulfonic acid co-treated with Inulin] results in decreased expression of CAMSAP2 mRNA (PMID 36331819)
- [perfluorooctane sulfonic acid co-treated with Inulin] results in decreased expression of CAMTA2 mRNA (PMID 36331819)
- [perfluorooctane sulfonic acid co-treated with Inulin] results in increased expression of CAPN10 mRNA (PMID 36331819)
- [perfluorooctane sulfonic acid co-treated with Inulin] results in decreased expression of CAPN6 mRNA (PMID 36331819)
- [perfluorooctane sulfonic acid co-treated with Inulin] results in increased expression of CAPN7 mRNA (PMID 36331819)
- [perfluorooctane sulfonic acid co-treated with Inulin] results in increased expression of CAPNS1 mRNA (PMID 36331819)
- [perfluorooctane sulfonic acid co-treated with Inulin] results in decreased expression of CAPRIN1 mRNA (PMID 36331819)
- [perfluorooctane sulfonic acid co-treated with Inulin] results in decreased expression of CAPRIN2 mRNA (PMID 36331819)
- [perfluorooctane sulfonic acid co-treated with Inulin] results in increased expression of CAR3 mRNA (PMID 36331819)
- [perfluorooctane sulfonic acid co-treated with Inulin] results in increased expression of CAR8 mRNA (PMID 36331819)
- [perfluorooctane sulfonic acid co-treated with Inulin] results in decreased expression of CARD11 mRNA (PMID 36331819)
- [perfluorooctane sulfonic acid co-treated with Inulin] results in decreased expression of CARMIL1 mRNA (PMID 36331819)
- [perfluorooctane sulfonic acid co-treated with Inulin] results in increased expression of CARNMT1 mRNA (PMID 36331819)
- [perfluorooctane sulfonic acid co-treated with Inulin] results in decreased expression of CARS1 mRNA (PMID 36331819)
- [perfluorooctane sulfonic acid co-treated with Inulin] results in increased expression of CASC4 mRNA (PMID 36331819)
- [perfluorooctane sulfonic acid co-treated with Inulin] results in decreased expression of CASP3 mRNA (PMID 36331819)
- [perfluorooctane sulfonic acid co-treated with Inulin] results in increased expression of CASP9 mRNA (PMID 36331819)
- [perfluorooctane sulfonic acid co-treated with Inulin] results in increased expression of CASTOR1 mRNA (PMID 36331819)
- [perfluorooctane sulfonic acid co-treated with Inulin] results in increased expression of CAT mRNA (PMID 36331819)
- [perfluorooctane sulfonic acid co-treated with Inulin] results in increased expression of CATSPER3 mRNA (PMID 36331819)
- [perfluorooctane sulfonic acid co-treated with Inulin] results in increased expression of CAV1 mRNA (PMID 36331819)
- [perfluorooctane sulfonic acid co-treated with Inulin] results in increased expression of CBLC mRNA (PMID 36331819)
- [perfluorooctane sulfonic acid co-treated with Inulin] results in decreased expression of CBLL1 mRNA (PMID 36331819)
- [perfluorooctane sulfonic acid co-treated with Inulin] results in increased expression of CBR1 mRNA (PMID 36331819)
- [perfluorooctane sulfonic acid co-treated with Inulin] results in increased expression of CBR3 mRNA (PMID 36331819)
- [perfluorooctane sulfonic acid co-treated with Inulin] results in decreased expression of CBS mRNA (PMID 36331819)
- [perfluorooctane sulfonic acid co-treated with Inulin] results in decreased expression of CBX1 mRNA (PMID 36331819)
- [perfluorooctane sulfonic acid co-treated with Inulin] results in decreased expression of CBX6 mRNA (PMID 36331819)
- [perfluorooctane sulfonic acid co-treated with Inulin] results in increased expression of CCDC107 mRNA (PMID 36331819)
- [perfluorooctane sulfonic acid co-treated with Inulin] results in increased expression of CCDC159 mRNA (PMID 36331819)
- [perfluorooctane sulfonic acid co-treated with Inulin] results in decreased expression of CCDC162 mRNA (PMID 36331819)
- [perfluorooctane sulfonic acid co-treated with Inulin] results in decreased expression of CCDC163 mRNA (PMID 36331819)
- [perfluorooctane sulfonic acid co-treated with Inulin] results in decreased expression of CCDC198 mRNA (PMID 36331819)
- [perfluorooctane sulfonic acid co-treated with Inulin] results in decreased expression of CCDC3 mRNA (PMID 36331819)
- [perfluorooctane sulfonic acid co-treated with Inulin] results in decreased expression of CCDC8 mRNA (PMID 36331819)
- [perfluorooctane sulfonic acid co-treated with Inulin] results in decreased expression of CCDC80 mRNA (PMID 36331819)
- [perfluorooctane sulfonic acid co-treated with Inulin] results in increased expression of CCDC86 mRNA (PMID 36331819)
- [perfluorooctane sulfonic acid co-treated with Inulin] results in decreased expression of CCL22 mRNA (PMID 36331819)
- [perfluorooctane sulfonic acid co-treated with Inulin] results in decreased expression of CCND1 mRNA (PMID 36331819)
- [perfluorooctane sulfonic acid co-treated with Inulin] results in decreased expression of CCND2 mRNA (PMID 36331819)
- [perfluorooctane sulfonic acid co-treated with Inulin] results in decreased expression of CCNE1 mRNA (PMID 36331819)
- [perfluorooctane sulfonic acid co-treated with Inulin] results in decreased expression of CCNF mRNA (PMID 36331819)
- [perfluorooctane sulfonic acid co-treated with Inulin] results in decreased expression of CCR1 mRNA (PMID 36331819)
- [perfluorooctane sulfonic acid co-treated with Inulin] results in decreased expression of CD164 mRNA (PMID 36331819)
- [perfluorooctane sulfonic acid co-treated with Inulin] results in increased expression of CD1D1 mRNA (PMID 36331819)
- [perfluorooctane sulfonic acid co-treated with Inulin] results in decreased expression of CD200R1 mRNA (PMID 36331819)
- [perfluorooctane sulfonic acid co-treated with Inulin] results in decreased expression of CD24A mRNA (PMID 36331819)
- [perfluorooctane sulfonic acid co-treated with Inulin] results in increased expression of CD36 mRNA (PMID 36331819)
- [perfluorooctane sulfonic acid co-treated with Inulin] results in decreased expression of CD63 mRNA (PMID 36331819)
- [perfluorooctane sulfonic acid co-treated with Inulin] results in decreased expression of CD83 mRNA (PMID 36331819)
- [perfluorooctane sulfonic acid co-treated with Inulin] results in decreased expression of CD84 mRNA (PMID 36331819)
- [perfluorooctane sulfonic acid co-treated with Inulin] results in decreased expression of CD9 mRNA (PMID 36331819)
- [perfluorooctane sulfonic acid co-treated with Inulin] results in increased expression of CDA mRNA (PMID 36331819)
- [perfluorooctane sulfonic acid co-treated with Inulin] results in increased expression of CDC34 mRNA (PMID 36331819)
- [perfluorooctane sulfonic acid co-treated with Inulin] results in decreased expression of CDC42EP5 mRNA (PMID 36331819)
- [perfluorooctane sulfonic acid co-treated with Inulin] results in increased expression of CDC45 mRNA (PMID 36331819)
- [perfluorooctane sulfonic acid co-treated with Inulin] results in decreased expression of CDC5L mRNA (PMID 36331819)
- [perfluorooctane sulfonic acid co-treated with Inulin] results in decreased expression of CDH1 mRNA (PMID 36331819)
- [perfluorooctane sulfonic acid co-treated with Inulin] results in increased expression of CDH15 mRNA (PMID 36331819)
- [perfluorooctane sulfonic acid co-treated with Inulin] results in decreased expression of CDH3 mRNA (PMID 36331819)
- [perfluorooctane sulfonic acid co-treated with Inulin] results in increased expression of CDK18 mRNA (PMID 36331819)
- [perfluorooctane sulfonic acid co-treated with Inulin] results in increased expression of CDK4 mRNA (PMID 36331819)
- [perfluorooctane sulfonic acid co-treated with Inulin] results in decreased expression of CDKN1A mRNA (PMID 36331819)
- [perfluorooctane sulfonic acid co-treated with Inulin] results in decreased expression of CDKN1B mRNA (PMID 36331819)
- [perfluorooctane sulfonic acid co-treated with Inulin] results in increased expression of CDS2 mRNA (PMID 36331819)
- [perfluorooctane sulfonic acid co-treated with Inulin] results in decreased expression of CEACAM1 mRNA (PMID 36331819)
- [perfluorooctane sulfonic acid co-treated with Inulin] results in decreased expression of CEBPD mRNA (PMID 36331819)
- [perfluorooctane sulfonic acid co-treated with Inulin] results in increased expression of CEBPE mRNA (PMID 36331819)
- [perfluorooctane sulfonic acid co-treated with Inulin] results in decreased expression of CEBPG mRNA (PMID 36331819)
- [perfluorooctane sulfonic acid co-treated with Inulin] results in increased expression of CEBPZOS mRNA (PMID 36331819)
- [perfluorooctane sulfonic acid co-treated with Inulin] results in decreased expression of CELF1 mRNA (PMID 36331819)
- [perfluorooctane sulfonic acid co-treated with Inulin] results in increased expression of CELF2 mRNA (PMID 36331819)
- [perfluorooctane sulfonic acid co-treated with Inulin] results in decreased expression of CELSR1 mRNA (PMID 36331819)
- [perfluorooctane sulfonic acid co-treated with Inulin] results in decreased expression of CENPE mRNA (PMID 36331819)
- [perfluorooctane sulfonic acid co-treated with Inulin] results in increased expression of CENPX mRNA (PMID 36331819)
- [perfluorooctane sulfonic acid co-treated with Inulin] results in decreased expression of CEP170 mRNA (PMID 36331819)
- [perfluorooctane sulfonic acid co-treated with Inulin] results in decreased expression of CEP350 mRNA (PMID 36331819)
- [perfluorooctane sulfonic acid co-treated with Inulin] results in increased expression of CEP70 mRNA (PMID 36331819)
- [perfluorooctane sulfonic acid co-treated with Inulin] results in increased expression of CEPT1 mRNA (PMID 36331819)
- [perfluorooctane sulfonic acid co-treated with Inulin] results in decreased expression of CERCAM mRNA (PMID 36331819)
- [perfluorooctane sulfonic acid co-treated with Inulin] results in decreased expression of CERK mRNA (PMID 36331819)
- [perfluorooctane sulfonic acid co-treated with Inulin] results in increased expression of CERS2 mRNA (PMID 36331819)
- [perfluorooctane sulfonic acid co-treated with Inulin] results in decreased expression of CES1B mRNA (PMID 36331819)
- [perfluorooctane sulfonic acid co-treated with Inulin] results in increased expression of CES1D mRNA (PMID 36331819)
- [perfluorooctane sulfonic acid co-treated with Inulin] results in increased expression of CES1E mRNA (PMID 36331819)
- [perfluorooctane sulfonic acid co-treated with Inulin] results in increased expression of CES1F mRNA (PMID 36331819)
- [perfluorooctane sulfonic acid co-treated with Inulin] results in increased expression of CES1G mRNA (PMID 36331819)
- [perfluorooctane sulfonic acid co-treated with Inulin] results in increased expression of CES2A mRNA (PMID 36331819)
- [perfluorooctane sulfonic acid co-treated with Inulin] results in increased expression of CES2C mRNA (PMID 36331819)
- [perfluorooctane sulfonic acid co-treated with Inulin] results in increased expression of CES2E mRNA (PMID 36331819)
- [perfluorooctane sulfonic acid co-treated with Inulin] results in increased expression of CFAP126 mRNA (PMID 36331819)
- [perfluorooctane sulfonic acid co-treated with Inulin] results in decreased expression of CFB mRNA (PMID 36331819)
- [perfluorooctane sulfonic acid co-treated with Inulin] results in decreased expression of CFH mRNA (PMID 36331819)
- [perfluorooctane sulfonic acid co-treated with Inulin] results in decreased expression of CFI mRNA (PMID 36331819)
- [perfluorooctane sulfonic acid co-treated with Inulin] results in decreased expression of CFTR mRNA (PMID 36331819)
- [perfluorooctane sulfonic acid co-treated with Inulin] results in decreased expression of CGN mRNA (PMID 36331819)
- [perfluorooctane sulfonic acid co-treated with Inulin] results in decreased expression of CGREF1 mRNA (PMID 36331819)
- [perfluorooctane sulfonic acid co-treated with Inulin] results in increased expression of CHCHD5 mRNA (PMID 36331819)
- [perfluorooctane sulfonic acid co-treated with Inulin] results in increased expression of CHCHD6 mRNA (PMID 36331819)
- [perfluorooctane sulfonic acid co-treated with Inulin] results in decreased expression of CHD4 mRNA (PMID 36331819)
- [perfluorooctane sulfonic acid co-treated with Inulin] results in decreased expression of CHFR mRNA (PMID 36331819)
- [perfluorooctane sulfonic acid co-treated with Inulin] results in increased expression of CHID1 mRNA (PMID 36331819)
- [perfluorooctane sulfonic acid co-treated with Inulin] results in decreased expression of CHKA mRNA (PMID 36331819)
- [perfluorooctane sulfonic acid co-treated with Inulin] results in decreased expression of CHPF mRNA (PMID 36331819)
- [perfluorooctane sulfonic acid co-treated with Inulin] results in increased expression of CHPT1 mRNA (PMID 36331819)
- [perfluorooctane sulfonic acid co-treated with Inulin] results in decreased expression of CHRM3 mRNA (PMID 36331819)
- [perfluorooctane sulfonic acid co-treated with Inulin] results in decreased expression of CHRNB1 mRNA (PMID 36331819)
- [perfluorooctane sulfonic acid co-treated with Inulin] results in decreased expression of CHST15 mRNA (PMID 36331819)
- [perfluorooctane sulfonic acid co-treated with Inulin] results in increased expression of CIAPIN1 mRNA (PMID 36331819)
- [perfluorooctane sulfonic acid co-treated with Inulin] results in decreased expression of CIC mRNA (PMID 36331819)
- [perfluorooctane sulfonic acid co-treated with Inulin] results in increased expression of CIDEA mRNA (PMID 36331819)
- [perfluorooctane sulfonic acid co-treated with Inulin] results in decreased expression of CIDEB mRNA (PMID 36331819)
- [perfluorooctane sulfonic acid co-treated with Inulin] results in decreased expression of CIP2A mRNA (PMID 36331819)
- [perfluorooctane sulfonic acid co-treated with Inulin] results in decreased expression of CISH mRNA (PMID 36331819)
- [perfluorooctane sulfonic acid co-treated with Inulin] results in decreased expression of CKAP4 mRNA (PMID 36331819)
- [perfluorooctane sulfonic acid co-treated with Inulin] results in decreased expression of CLCA3A1 mRNA (PMID 36331819)
- [perfluorooctane sulfonic acid co-treated with Inulin] results in increased expression of CLCN2 mRNA (PMID 36331819)
- [perfluorooctane sulfonic acid co-treated with Inulin] results in increased expression of CLDN2 mRNA (PMID 36331819)
- [perfluorooctane sulfonic acid co-treated with Inulin] results in decreased expression of CLDN4 mRNA (PMID 36331819)
- [perfluorooctane sulfonic acid co-treated with Inulin] results in decreased expression of CLDN8 mRNA (PMID 36331819)
- [perfluorooctane sulfonic acid co-treated with Inulin] results in decreased expression of CLEC16A mRNA (PMID 36331819)
- [perfluorooctane sulfonic acid co-treated with Inulin] results in increased expression of CLEC2H mRNA (PMID 36331819)
- [perfluorooctane sulfonic acid co-treated with Inulin] results in decreased expression of CLIC4 mRNA (PMID 36331819)
- [perfluorooctane sulfonic acid co-treated with Inulin] results in increased expression of CLIC5 mRNA (PMID 36331819)
- [perfluorooctane sulfonic acid co-treated with Inulin] results in increased expression of CLN6 mRNA (PMID 36331819)
- [perfluorooctane sulfonic acid co-treated with Inulin] results in decreased expression of CLN8 mRNA (PMID 36331819)
- [perfluorooctane sulfonic acid co-treated with Inulin] results in increased expression of CLPB mRNA (PMID 36331819)
- [perfluorooctane sulfonic acid co-treated with Inulin] results in increased expression of CLPP mRNA (PMID 36331819)
- [perfluorooctane sulfonic acid co-treated with Inulin] results in decreased expression of CLSTN1 mRNA (PMID 36331819)
- [perfluorooctane sulfonic acid co-treated with Inulin] results in increased expression of CLSTN3 mRNA (PMID 36331819)
- [perfluorooctane sulfonic acid co-treated with Inulin] results in increased expression of CLTB mRNA (PMID 36331819)
- [perfluorooctane sulfonic acid co-treated with Inulin] results in decreased expression of CLUH mRNA (PMID 36331819)
- [perfluorooctane sulfonic acid co-treated with Inulin] results in increased expression of CLYBL mRNA (PMID 36331819)
- [perfluorooctane sulfonic acid co-treated with Inulin] results in decreased expression of CMAH mRNA (PMID 36331819)
- [perfluorooctane sulfonic acid co-treated with Inulin] results in increased expression of CMAS mRNA (PMID 36331819)
- [perfluorooctane sulfonic acid co-treated with Inulin] results in increased expression of CMBL mRNA (PMID 36331819)
- [perfluorooctane sulfonic acid co-treated with Inulin] results in increased expression of CMC1 mRNA (PMID 36331819)
- [perfluorooctane sulfonic acid co-treated with Inulin] results in increased expression of CNMD mRNA (PMID 36331819)
- [perfluorooctane sulfonic acid co-treated with Inulin] results in decreased expression of CNTLN mRNA (PMID 36331819)
- [perfluorooctane sulfonic acid co-treated with Inulin] results in decreased expression of CNTNAP1 mRNA (PMID 36331819)
- [perfluorooctane sulfonic acid co-treated with Inulin] results in increased expression of COASY mRNA (PMID 36331819)
- [perfluorooctane sulfonic acid co-treated with Inulin] results in increased expression of COBL mRNA (PMID 36331819)
- [perfluorooctane sulfonic acid co-treated with Inulin] results in decreased expression of COBLL1 mRNA (PMID 36331819)
- [perfluorooctane sulfonic acid co-treated with Inulin] results in decreased expression of COL14A1 mRNA (PMID 36331819)
- [perfluorooctane sulfonic acid co-treated with Inulin] results in decreased expression of COL15A1 mRNA (PMID 36331819)
- [perfluorooctane sulfonic acid co-treated with Inulin] results in decreased expression of COL1A2 mRNA (PMID 36331819)
- [perfluorooctane sulfonic acid co-treated with Inulin] results in decreased expression of COL6A1 mRNA (PMID 36331819)
- [perfluorooctane sulfonic acid co-treated with Inulin] results in decreased expression of COL6A2 mRNA (PMID 36331819)
- [perfluorooctane sulfonic acid co-treated with Inulin] results in decreased expression of COL6A3 mRNA (PMID 36331819)
- [perfluorooctane sulfonic acid co-treated with Inulin] results in decreased expression of COLEC11 mRNA (PMID 36331819)
- [perfluorooctane sulfonic acid co-treated with Inulin] results in increased expression of COLEC12 mRNA (PMID 36331819)
- [perfluorooctane sulfonic acid co-treated with Inulin] results in decreased expression of COMMD3 mRNA (PMID 36331819)
- [perfluorooctane sulfonic acid co-treated with Inulin] results in increased expression of COMMD7 mRNA (PMID 36331819)
- [perfluorooctane sulfonic acid co-treated with Inulin] results in increased expression of COMT mRNA (PMID 36331819)
- [perfluorooctane sulfonic acid co-treated with Inulin] results in decreased expression of COPB1 mRNA (PMID 36331819)
- [perfluorooctane sulfonic acid co-treated with Inulin] results in decreased expression of COPB2 mRNA (PMID 36331819)
- [perfluorooctane sulfonic acid co-treated with Inulin] results in decreased expression of COPG1 mRNA (PMID 36331819)
- [perfluorooctane sulfonic acid co-treated with Inulin] results in increased expression of COPZ2 mRNA (PMID 36331819)
- [perfluorooctane sulfonic acid co-treated with Inulin] results in decreased expression of COQ10A mRNA (PMID 36331819)
- [perfluorooctane sulfonic acid co-treated with Inulin] results in decreased expression of COQ10B mRNA (PMID 36331819)
- [perfluorooctane sulfonic acid co-treated with Inulin] results in increased expression of COQ2 mRNA (PMID 36331819)
- [perfluorooctane sulfonic acid co-treated with Inulin] results in increased expression of COQ4 mRNA (PMID 36331819)
- [perfluorooctane sulfonic acid co-treated with Inulin] results in increased expression of COQ8A mRNA (PMID 36331819)
- [perfluorooctane sulfonic acid co-treated with Inulin] results in increased expression of COQ8B mRNA (PMID 36331819)
- [perfluorooctane sulfonic acid co-treated with Inulin] results in increased expression of CORO1B mRNA (PMID 36331819)
- [perfluorooctane sulfonic acid co-treated with Inulin] results in decreased expression of CORO1C mRNA (PMID 36331819)
- [perfluorooctane sulfonic acid co-treated with Inulin] results in increased expression of CORO7 mRNA (PMID 36331819)
- [perfluorooctane sulfonic acid co-treated with Inulin] results in decreased expression of COX6C2 mRNA (PMID 36331819)
- [perfluorooctane sulfonic acid co-treated with Inulin] results in increased expression of CPEB3 mRNA (PMID 36331819)
- [perfluorooctane sulfonic acid co-treated with Inulin] results in decreased expression of CPN2 mRNA (PMID 36331819)
- [perfluorooctane sulfonic acid co-treated with Inulin] results in decreased expression of CPS1 mRNA (PMID 36331819)
- [perfluorooctane sulfonic acid co-treated with Inulin] results in increased expression of CPSF4L mRNA (PMID 36331819)
- [perfluorooctane sulfonic acid co-treated with Inulin] results in decreased expression of CPSF7 mRNA (PMID 36331819)
- [perfluorooctane sulfonic acid co-treated with Inulin] results in decreased expression of CPT1A mRNA (PMID 36331819)
- [perfluorooctane sulfonic acid co-treated with Inulin] results in decreased expression of CPXM1 mRNA (PMID 36331819)
- [perfluorooctane sulfonic acid co-treated with Inulin] results in decreased expression of CREBBP mRNA (PMID 36331819)
- [perfluorooctane sulfonic acid co-treated with Inulin] results in increased expression of CREG1 mRNA (PMID 36331819)
- [perfluorooctane sulfonic acid co-treated with Inulin] results in decreased expression of CRELD2 mRNA (PMID 36331819)
- [perfluorooctane sulfonic acid co-treated with Inulin] results in decreased expression of CREM mRNA (PMID 36331819)
- [perfluorooctane sulfonic acid co-treated with Inulin] results in increased expression of CRIM1 mRNA (PMID 36331819)
- [perfluorooctane sulfonic acid co-treated with Inulin] results in decreased expression of CRISPLD2 mRNA (PMID 36331819)
- [perfluorooctane sulfonic acid co-treated with Inulin] results in decreased expression of CRY1 mRNA (PMID 36331819)
- [perfluorooctane sulfonic acid co-treated with Inulin] results in increased expression of CRYGN mRNA (PMID 36331819)
- [perfluorooctane sulfonic acid co-treated with Inulin] results in increased expression of CRYZ mRNA (PMID 36331819)
- [perfluorooctane sulfonic acid co-treated with Inulin] results in increased expression of CSAD mRNA (PMID 36331819)
- [perfluorooctane sulfonic acid co-treated with Inulin] results in decreased expression of CSNK1A1 mRNA (PMID 36331819)
- [perfluorooctane sulfonic acid co-treated with Inulin] results in decreased expression of CSNK1G1 mRNA (PMID 36331819)
- [perfluorooctane sulfonic acid co-treated with Inulin] results in decreased expression of CSRP1 mRNA (PMID 36331819)
- [perfluorooctane sulfonic acid co-treated with Inulin] results in increased expression of CSRP3 mRNA (PMID 36331819)
- [perfluorooctane sulfonic acid co-treated with Inulin] results in decreased expression of CSTF2T mRNA (PMID 36331819)
- [perfluorooctane sulfonic acid co-treated with Inulin] results in increased expression of CTBS mRNA (PMID 36331819)
- [perfluorooctane sulfonic acid co-treated with Inulin] results in decreased expression of CTIF mRNA (PMID 36331819)
- [perfluorooctane sulfonic acid co-treated with Inulin] results in decreased expression of CTLA2A mRNA (PMID 36331819)
- [perfluorooctane sulfonic acid co-treated with Inulin] results in decreased expression of CTNNA1 mRNA (PMID 36331819)
- [perfluorooctane sulfonic acid co-treated with Inulin] results in decreased expression of CTNNB1 mRNA (PMID 36331819)
- [perfluorooctane sulfonic acid co-treated with Inulin] results in decreased expression of CTNNBL1 mRNA (PMID 36331819)
- [perfluorooctane sulfonic acid co-treated with Inulin] results in increased expression of CTPS1 mRNA (PMID 36331819)
- [perfluorooctane sulfonic acid co-treated with Inulin] results in decreased expression of CTSC mRNA (PMID 36331819)
- [perfluorooctane sulfonic acid co-treated with Inulin] results in increased expression of CTSD mRNA (PMID 36331819)
- [perfluorooctane sulfonic acid co-treated with Inulin] results in increased expression of CTSE mRNA (PMID 36331819)
- [perfluorooctane sulfonic acid co-treated with Inulin] results in decreased expression of CTTNBP2 mRNA (PMID 36331819)
- [perfluorooctane sulfonic acid co-treated with Inulin] results in decreased expression of CTTNBP2NL mRNA (PMID 36331819)
- [perfluorooctane sulfonic acid co-treated with Inulin] results in decreased expression of CUEDC1 mRNA (PMID 36331819)
- [perfluorooctane sulfonic acid co-treated with Inulin] results in decreased expression of CUL3 mRNA (PMID 36331819)
- [perfluorooctane sulfonic acid co-treated with Inulin] results in decreased expression of CUL5 mRNA (PMID 36331819)
- [perfluorooctane sulfonic acid co-treated with Inulin] results in increased expression of CUTAL mRNA (PMID 36331819)
- [perfluorooctane sulfonic acid co-treated with Inulin] results in decreased expression of CXCL12 mRNA (PMID 36331819)
- [perfluorooctane sulfonic acid co-treated with Inulin] results in increased expression of CXCR1 mRNA (PMID 36331819)
- [perfluorooctane sulfonic acid co-treated with Inulin] results in decreased expression of CXCR5 mRNA (PMID 36331819)
- [perfluorooctane sulfonic acid co-treated with Inulin] results in increased expression of CYB5A mRNA (PMID 36331819)
- [perfluorooctane sulfonic acid co-treated with Inulin] results in increased expression of CYB5B mRNA (PMID 36331819)
- [perfluorooctane sulfonic acid co-treated with Inulin] results in increased expression of CYB5D2 mRNA (PMID 36331819)
- [perfluorooctane sulfonic acid co-treated with Inulin] results in increased expression of CYB5R3 mRNA (PMID 36331819)
- [perfluorooctane sulfonic acid co-treated with Inulin] results in decreased expression of CYGB mRNA (PMID 36331819)
- [perfluorooctane sulfonic acid co-treated with Inulin] results in decreased expression of CYP17A1 mRNA (PMID 36331819)
- [perfluorooctane sulfonic acid co-treated with Inulin] results in increased expression of CYP1A2 mRNA (PMID 36331819)
- [perfluorooctane sulfonic acid co-treated with Inulin] results in increased expression of CYP2A12 mRNA (PMID 36331819)
- [perfluorooctane sulfonic acid co-treated with Inulin] results in increased expression of CYP2A21-PS mRNA (PMID 36331819)
- [perfluorooctane sulfonic acid co-treated with Inulin] results in increased expression of CYP2A22 mRNA (PMID 36331819)
- [perfluorooctane sulfonic acid co-treated with Inulin] results in increased expression of CYP2A5 mRNA (PMID 36331819)
- [perfluorooctane sulfonic acid co-treated with Inulin] results in increased expression of CYP2B10 mRNA (PMID 36331819)
- [perfluorooctane sulfonic acid co-treated with Inulin] results in increased expression of CYP2C23 mRNA (PMID 36331819)
- [perfluorooctane sulfonic acid co-treated with Inulin] results in increased expression of CYP2C29 mRNA (PMID 36331819)
- [perfluorooctane sulfonic acid co-treated with Inulin] results in increased expression of CYP2C37 mRNA (PMID 36331819)
- [perfluorooctane sulfonic acid co-treated with Inulin] results in increased expression of CYP2C50 mRNA (PMID 36331819)
- [perfluorooctane sulfonic acid co-treated with Inulin] results in increased expression of CYP2C52-PS mRNA (PMID 36331819)
- [perfluorooctane sulfonic acid co-treated with Inulin] results in increased expression of CYP2C53-PS mRNA (PMID 36331819)
